Regulon: HutC regulon
Organism: Sinorhizobium meliloti 1021
Source: RegPrecise 3
Regulator type: Transcription factor
Regulation mode: repressor
Size: 18 genes in 5 operons
Method: comparative genomics reconstruction; positions are relative to the first gene's start codon
Biological process: Histidine utilization
Effector: cis-Urocanic acid
Regulator family: GntR/Others
Regulator locus tag: SMa0402, SMc00674, SMb20048
Regulog: HutC - Rhizobiales

Regulated operons:
Operon hutF-hutX-hutW-hutV-hutH2-COG3314-hutD
  Site: TAGTTCCATATACAACCA at -36 (score 4.4)
  hutF (SMc00673): Formiminoglutamic iminohydrolase (EC 3.5.3.13)
  hutX (SMc00672): Histidine ABC transporter, histidine-binding protein (TC 3.A.1)
  hutW (SMc00671): Histidine ABC transporter, permease protein (TC 3.A.1)
  hutV (SMc00670): Histidine ABC transporter, ATP-binding protein (TC 3.A.1)
  hutH2 (SMc00669): Histidine ammonia-lyase (EC 4.3.1.3)
  COG3314 (SMc00668): Predicted histidine uptake transporter
  hutD (SMc00667): Conserved hypothetical protein related to histidine degradation
Operon hutC
  Site: TGGTTGTATATGGAACTA at -110 (score 4.4)
  hutC (SMc00674): Histidine utilization repressor, GntR family
Operon COG3842 (PotA)-COG687 (PotD)-COG1176 (PotB)-COG1177 (PotC)-hisD-COG1063 (Tdh)-hutC-SMa0403
  Site: AATATGTATAGACAACTA at -110 (score 5.4)
  COG3842 (PotA) (SMa0391): ABC transporter, ATPase component
  COG687 (PotD) (SMa0392): ABC transporter, periplasmic binding protein
  COG1176 (PotB) (SMa0394): ABC transporter, permease component
  COG1177 (PotC) (SMa0396): ABC transporter, permease component
  hisD (SMa0398): Histidinol dehydrogenase (EC 1.1.1.23)
  COG1063 (Tdh) (SMa0400): Zn-dependent dehydrogenase
  hutC (SMa0402): Histidine utilization repressor, GntR family
  SMa0403: hypothetical protein
Operon COG1028 (FabG)
  Sites: ATGATCTGTATATATGTA at -77 (score 4.1); GATCTGTATATATGTATA at -75 (score 3.9); TATATGTATAGACATGTT at -67 (score 5.6)
  COG1028 (FabG) (SMa0389): Short-chain alcohol dehydrogenase
Operon hisC
  Sites: AACATGTCTATACATATA at -81 (score 5.6); TATACATATATACAGATC at -73 (score 3.9); TACATATATACAGATCAT at -71 (score 4.1)
  hisC (SMa0387): Histidinol-phosphate aminotransferase
